EC 1.1.1.363: glucose-6-phosphate dehydrogenase [NAD(P)+] (BRENDA) (part 1 of 3)
Reaction: D-glucose 6-phosphate + NAD(P)+ = 6-phospho-D-glucono-1,5-lactone + NAD(P)H + H+
Class: Oxidoreductases > Acting on the CH-OH group of donors > With NAD+ or NADP+ as acceptor
Synonyms: G6-PDH, G6PD, G6PDH, Glc6PD, Glu-6-PDH, glucose 6-phosphate dehydrogenase, glucose-6-phosphate dehydrogenase, glucose-6-phosphate dehydrogenase Zwf, NADP+- and NAD+-dependent G6PDH, PputG6PDH-1, zwf-1
BRENDA pathways: pentose phosphate pathway
MetaCyc pathways: Entner-Doudoroff pathway I; cytosolic NADPH production (yeast); formaldehyde oxidation I; heterolactic fermentation; pentose phosphate pathway (oxidative branch) I; superpathway of glycolysis and the Entner-Doudoroff pathway
KEGG pathways: Biosynthesis of secondary metabolites; Glutathione metabolism; Microbial metabolism in diverse environments; Pentose phosphate pathway

Protein in Leuconostoc mesenteroides: zwf (P11411) [Naylor 2001, Cosgrove 2000, Lee 1991, Lee 1992, Adams 1993]; studied in [Grove 1976, Levy 1979, Levy 1983, Kurlandsky 1988, Szweda 1993a, Levy 1996, Coe 1973, Haghighi 1982a, Haghighi 1982b, Crans 1990, Cosgrove 1998, Vought 2000, Plomer 1992, Plomer 1993, Murphy 1987, Olive 1971, Levy 1997, Adams 1983, White 1987, LaDine 1991, Szweda 1992, Szweda 1993b, Simons 2013, Ravera 2010, Cumana 2013]
Reaction and mechanism in Leuconostoc mesenteroides: D-glucose 6-phosphate + NAD(P)+ = 6-phospho-D-glucono-1,5-lactone + NAD(P)H + H+ mechanism in which His240 acts as the general base that abstracts the proton from the C1-hydroxyl group of glucose 6-phosphate, and the carboxylate group of D177 stabilizes the positive charge that forms on H240 in the transition state. The results also confirm the postulated role of His178 in binding the phosphate moiety of glucose 6-phosphate [Cosgrove 1998]
Natural substrates and products in Leuconostoc mesenteroides: D-glucose 6-phosphate + NAD+ -> 6-phospho-D-glucono-1,5-lactone + NADH + H+ [Grove 1976, Levy 1979, Levy 1983, Cosgrove 1998, Vought 2000, Olive 1971, LaDine 1991, Lee 1992, Cumana 2013]; D-glucose 6-phosphate + NADP+ -> 6-phospho-D-glucono-1,5-lactone + NADPH + H+ [Grove 1976, Levy 1979, Levy 1983, Cosgrove 1998, Vought 2000, Olive 1971, LaDine 1991, Lee 1992, Cumana 2013]
Substrates and products in Leuconostoc mesenteroides: D-glucose 6-phosphate + NAD+ -> 6-phospho-D-glucono-1,5-lactone + NADH + H+ (steady-state random mechanism) [Levy 1983]; D-glucose 6-phosphate + NADP+ -> 6-phospho-D-glucono-1,5-lactone + NADPH + H+ (ordered, sequential mechanism. NADP+ binds first) [Levy 1983]; D-glucose 6-phosphate + NAD+ -> 6-phospho-D-glucono-1,5-lactone + NADH + H+ [Kurlandsky 1988, Levy 1996, Coe 1973, Haghighi 1982b, Crans 1990, Cosgrove 1998, Adams 1993]; D-glucose 6-phosphate + NADP+ -> 6-phospho-D-glucono-1,5-lactone + NADPH + H+ [Kurlandsky 1988, Levy 1996, Coe 1973, Haghighi 1982b, Crans 1990, Cosgrove 1998, Murphy 1987, Adams 1993]; D-glucose 6-phosphate + NAD(P)+ -> 6-phospho-D-glucono-1,5-lactone + NAD(P)H + H+ [Levy 1996, Murphy 1987]; D-glucose 6-phosphate + NAD+ -> 6-phospho-D-glucono-1,5-lactone + NADH + H+ (NAD+, NADP+, and pyridoxylation produce different conformational changes in the enzyme) [Haghighi 1982a]; D-glucose 6-phosphate + NADP+ -> 6-phospho-D-glucono-1,5-lactone + NADPH + H+ (NAD+, NADP+, and pyridoxylation produce different conformational changes in the enzyme) [Haghighi 1982a]; 2-deoxy-D-glucose 6-phosphate + NAD+ -> ? (low activity) [Olive 1971]; D-galactose 6-phosphate + NAD+ -> ? (low activity) [Olive 1971]; D-glucose 6-phosphate + NAD+ -> 6-phospho-D-glucono-1,5-lactone + NADH + H+ (the mechanism with NAD+ is more complex compared to the reaction with D-glucose 6-phosphate and NADP+) [Olive 1971]; D-glucose 6-phosphate + NADP+ -> 6-phospho-D-glucono-1,5-lactone + NADPH + H+ (ordered, sequential mechanism for this reaction in which NADP+ is bound first to the enzyme and NADPH released last) [Olive 1971]; D-glucose 6-phosphate + thionicotinamide-NAD+ -> 6-phospho-D-glucono-1,5-lactone + thionicotinamide-NADH + H+ [Olive 1971, Levy 1997]; D-glucose 6-sulfate + NAD+ -> ? (low activity) [Olive 1971]; D-glucose 6-phosphate + NAD+ -> 6-phospho-D-glucono-1,5-lactone + NADH + H+ (iso ordered bi bi reaction) [Levy 1997]; D-glucose 6-phosphate + NADP+ -> 6-phospho-D-glucono-1,5-lactone + NADPH + H+ (ordered bi bi reaction) [Levy 1997]; D-glucose 6-phosphate + thionicotinamide-NADP+ -> 6-phospho-D-glucono-1,5-lactone + thionicotinamide-NADPH + H+ [Levy 1997]; D-glucose 6-phosphate + NADP+ 2',3'-dialdehyde -> 6-phospho-D-glucono-1,5-lactone + NADPH 2',3'-dialdehyde + H+ [White 1987]
Cofactors in Leuconostoc mesenteroides: NAD+ (the NAD+/enzyme complex is half-open. It is suggested that if NAD+ approaches the open form of the enzyme, and this approach generates a conformation change, initially to the half-open form. The concomitant movement of the coenzyme sheet allows Gln47 to approach the adenine ribose 20-hydroxyl and moves away the side chain of Arg46) [Naylor 2001]; NADP+ (binds to the furthest open form of the enzyme. Of the residues within the coenzyme domain, only Arg46 moves, interacting with the 20-phosphate and adenine. NAD+ is less well defined in the binding site) [Naylor 2001]; NAD+ (the maximum quenching of protein fluorescence is 50% for NAD+. The dissociation constant for NAD+ is 2.5 mM) [Grove 1976]; NADP+ (the maximum quenching of protein fluorescence is 5% for NADP+. The dissociation constant for NADP+ is 0.003 mM) [Grove 1976]; NAD+ [Levy 1979, Levy 1983, Kurlandsky 1988, Coe 1973, Murphy 1987, Levy 1997, Adams 1993, Cumana 2013]; NADP+ [Levy 1979, Levy 1983, Kurlandsky 1988, Coe 1973, Murphy 1987, Levy 1997, Adams 1993, Cumana 2013]; NAD+ (can utilize either NADP+ or NAD+ as coenzyme) [Levy 1996]; NAD+ (wild-type enzyme prefers NADP+ as coenzyme) [Levy 1996]; NADP+ (can utilize either NADP+ or NAD+ as coenzyme) [Levy 1996]; NADP+ (wild-type enzyme prefers NADP+ as coenzyme. Arg46 plays a key role in NADP+-binding) [Levy 1996]; NAD+ (the mechanism with NAD+ is more complex compared to the reaction with D-glucose 6-phosphate and NADP+) [Olive 1971]; NADP+ (ordered, sequential mechanism for this reaction in which NADP+ is bound first to the enzyme and NADPH released last) [Olive 1971]; NAD+ (kcat/Km of NADP+ is 9.3fold higher compared to kcat/Km of D-glucose 6-phosphate in NAD+-dependent reaction, kcat/Km of D-glucose 6-phosphate in the NADP+-dependent reaction is 3.5fold higher compared to kcat/Km of D-glucose 6-phosphate in NAD+-dependent reaction. kcat/Km of D-glucose 6-phosphate in the NADP+-dependent reaction is 3.5fold higher compared to kcat/Km of D-glucose 6-phosphate in NAD+-dependent reaction) [Lee 1992]; NADP+ (kcat/Km of NADP+ is 9.3fold higher compared to kcat/Km of D-glucose 6-phosphate in NAD+-dependent reaction, kcat/Km of D-glucose 6-phosphate in the NADP+-dependent reaction is 3.5fold higher compared to kcat/Km of D-glucose 6-phosphate in NAD+-dependent reaction. kcat/Km of D-glucose 6-phosphate in the NADP+-dependent reaction is 3.5fold higher compared to kcat/Km of D-glucose 6-phosphate in NAD+-dependent reaction) [Lee 1992]
Activators (+) in Leuconostoc mesenteroides: NADP+ (increasing NADPH/NADP+ concentration ratios inhibit the NADP-linked, but stimulate the NAD-linked reaction) [Levy 1979]; NADPH (increasing NADPH/NADP+ concentration ratios inhibit the NADP-linked, but stimulate the NAD-linked reaction) [Levy 1979]
Inhibitors (-) in Leuconostoc mesenteroides: 2',5'-ADP (NADP+-competitive and NAD+-noncompetitive inhibition) [Grove 1976]; 2'-AMP [Grove 1976]; 5'-AMP [Grove 1976]; adenosine [Grove 1976]; ADP [Grove 1976]; ADP-ribose [Grove 1976]; ATP [Grove 1976]; D-glucose 1-phosphate (a substrate-competitive inhibitor, that lowers the dissociation constant and maximum fluorescence quenching for NAD+ but not for NADP+) [Grove 1976]; N'-methylnicotinamide [Grove 1976]; nicotinamide [Grove 1976]; acetyl-CoA (inhibition is greatly diminished at high glucose 6-phosphate concentration) [Levy 1979]; ATP (inhibition is greatly diminished at high glucose 6-phosphate concentration) [Levy 1979]; NADP+ (increasing NADPH/NADP+ concentration ratios inhibit the NADP-linked, but stimulate the NAD-linked reaction) [Levy 1979]; NADPH (increasing NADPH/NADP+ concentration ratios inhibit the NADP-linked, but stimulate the NAD-linked reaction) [Levy 1979]; palmitoyl-CoA (inhibition is greatly diminished at high glucose 6-phosphate concentration) [Levy 1979]; ATP (the kinetics of ATP inhibition of the NAD+- and NADP+-linked reactions examined at pH 6.2 and pH 7.8. The results are interpreted in terms of ATP addition to binary enzyme-coenzyme and enzyme-glucose 6-phosphate complexes) [Levy 1983]; NAD+ [Levy 1983]; NADP+ [Levy 1983, Kurlandsky 1988, Levy 1996, Cosgrove 1998, Vought 2000, Lee 1992]; NADPH [Levy 1983]; citrate (incubation of glucose-6-phosphate dehydrogenase from Leuconostoc mesenteroides with Fe2+ and citrate results in rapid O2-dependent inactivation of the enzyme. The Fe(2+)-citrate complex binds to the glucose 6-phosphate binding site and then undergoes reaction with H2O2 formed in solution leading to the oxidative modification of amino acids essential for enzyme activity) [Szweda 1993a]; Fe2+ (incubation of glucose-6-phosphate dehydrogenase from Leuconostoc mesenteroides with Fe2+ and citrate results in rapid O2-dependent inactivation of the enzyme. The Fe(2+)-citrate complex binds to the glucose 6-phosphate binding site and then undergoes reaction with H2O2 formed in solution leading to the oxidative modification of amino acids essential for enzyme activity) [Szweda 1993a]; acetyl-CoA (2.6 mM, no inhibition of NADP+-dependent reaction, 70% inhibition of NAD+-dependent reaction) [Coe 1973]; ATP (3.9 mM, 50% inhibition of NADP+-dependent reaction, 90% inhibition of NAD+-dependent reaction) [Coe 1973]; cis-9-octadecenoyl-CoA (2.0 mM, 9% inhibition of NADP+-dependent reaction, 90% inhibition of NAD+-dependent reaction) [Coe 1973]
Inhibitors (-) in Leuconostoc mesenteroides: CoA (3.4 mM, 12% inhibition of NADP+-dependent reaction, 82% inhibition of NAD+-dependent reaction) [Coe 1973]; malonyl-CoA (2.4 mM, no inhibition of NADP+-dependent reaction, 14% inhibition of NAD+-dependent reaction) [Coe 1973]; vanadate (inhibition by vanadate dimer and tetramer. The inhibition by vanadate is competitive with respect to NAD+ or NADP+ and noncompetitive (a mixed type) with respect to glucose 6-phosphate when NAD+ or NADP+ are cofactors. The vanadate dimer is the major inhibiting species with respect to NADP+. The vanadate tetramer is the major inhibiting species with respect to glucose 6-phosphate and with respect to NAD+. No inhibition by monomeric vanadate) [Crans 1990]; no inhibition by iodoacetate, iodoacetamide, and p-hydroxymercuribenzoate [Olive 1971]; NADH (product inhibition. With NAD+ as the varied substrate and glucose 6-phosphate, nonsaturating, linear noncompetitive inhibition is observed. When an experiment is performed using saturating glucose 6-phosphate, the inhibition again appears to be noncompetitive. When glucose 6-phosphate is the varied substrate inhibition by NADH appears to be noncompetitive whether NAD+ is nonsaturating or saturating) [Olive 1971]; NADPH (NADPH is tested as an alternate product inhibitor for the NAD+-linked reaction. With glucose 6-phosphate saturating and NAD+ varied the inhibition is linear noncompetitive) [Olive 1971]; pyridoxal 5'-phosphate (inhibition in phosphate buffers at pH 7.7 and pH 6.3. 0.1 mM Pyridoxal 5-phosphate produces 50% inhibition at pH 7.7. At the lower pH more pyridoxal 5-phosphate is required to give the same degree of inhibition. The enzyme must be incubated with pyridoxal 5-phosphate prior to assaying in order to achieve maximum inhibition. Pyridoxamine 5-phosphate and pyridoxal are only slightly inhibitory. When glucose 6-phosphate is varied at a constant, nearly saturating concentration of NAD+ pyridoxal 5-phosphate behaves like a competitive inhibitor. When NAD+ is varied and glucose 6-phosphate maintained at nearly saturating concentration, inhibition by pyridoxal 5-phosphate is noncompetitive) [Olive 1971]; ATP (inhibits competitively with respect to thionicotinamide-NAD+) [Levy 1997]; D-glucose 6-phosphate (high concentrations inhibit the NADP+-linked reaction in the dual wavelength assay (a method employing a mixture of one coenzyme and the thionicotinamide analog of the other coenzyme). Such inhibition is not observed in conventional assays using either NADP+ or thionicotinamide-NADP+) [Levy 1997]
Inhibitors (-) in Leuconostoc mesenteroides: NADH (inhibits noncompetitively with respect to thionicotinamide-NAD+) [Levy 1997]; NADPH (inhibits competitively with respect to thionicotinamide-NADP+) [Levy 1997]; NADP+ 2',3'-dialdehyde (irreversible inactivation in absence of substrate. The inactivation is first order with respect to NADP+ concentration and follows saturation kinetics, indicating that the enzyme initially forms a reversible complex with the inhibitor followed by covalent modification. NADP+ and NAD+ protect the enzyme from inactivation. One molecule of NADP+ 2',3'-dialdehyde binds per subunit of glucose-6-phosphate dehydrogenase when the enzyme is completely inactivated) [White 1987]; pyridoxal 5'-diphospho-5'-adenosine (inhibits competitively with respect to glucose 6-phosphate and noncompetitively with respect to NAD+ or NADP+. 0.85 mol of pyridoxal 5'-diphospho-5'-adenosine is required for complete inactivation. Lys21 and Lys343 are the sites of pyridoxal 5'-diphospho-5'-adenosine interaction. Both glucose 6-phosphate and NAD+ protect both lysyl residues against this covalent modification) [LaDine 1991]; pyridoxal 5'-phosphate (modifies Lys21 and probably Lys343) [LaDine 1991]; Fe2+ (the enzyme is rapidly inactivated by micromolar concentrations of Fe2+ and H2O2. Inactivation correlates with the formation of one carbonyl functionality/enzyme subunit, indicating that inactivation is the result of site-specific oxidative modification. Fe2+ binds to the glucose 6-phosphate binding site and interaction of the enzyme-bound Fe2+ with H2O2 leads to the oxidative modification of amino acids essential for enzyme activity. Partially inactivated enzyme remains predominantly in the dimeric form, and no change in the apparent affinity of the remaining active subunits for substrate is observed. Partial inactivation leads to a decrease in the thermal stability of the remaining activity. This decrease in thermal stability could be largely overcome by the addition of glucose 6-phosphate. Thus, although exposure to H2O2 and Fe2+ results in the irreversible inactivation of the enzyme, the resulting modification is selective, leads to the formation of heterodimers of both active and inactive subunits, and does not appear to cause large scale structural changes) [Szweda 1992]; H2O2 (the enzyme is rapidly inactivated by micromolar concentrations of Fe2+ and H2O2. Inactivation correlates with the formation of one carbonyl functionality/enzyme subunit, indicating that inactivation is the result of site-specific oxidative modification. Fe2+ binds to the glucose 6-phosphate binding site and interaction of the enzyme-bound Fe2+ with H2O2 leads to the oxidative modification of amino acids essential for enzyme activity. Partially inactivated enzyme remains predominantly in the dimeric form, and no change in the apparent affinity of the remaining active subunits for substrate is observed. Partial inactivation leads to a decrease in the thermal stability of the remaining activity. This decrease in thermal stability could be largely overcome by the addition of glucose 6-phosphate. Thus, although exposure to H2O2 and Fe2+ results in the irreversible inactivation of the enzyme, the resulting modification is selective, leads to the formation of heterodimers of both active and inactive subunits, and does not appear to cause large scale structural changes) [Szweda 1992]
Inhibitors (-) in Leuconostoc mesenteroides: 4-hydroxy-2-nonenal (pseudo first-order loss of enzyme activity. The pH dependence of the inactivation rate exhibits an inflection around pH 10, and the enzyme is protected from inactivation by glucose 6-phosphate. Loss of enzyme activity corresponds with the formation of one carbonyl function per enzyme subunit and the appearance of a lysine-4-hydroxy-2-nonenal adduct) [Szweda 1993b]
Ki in Leuconostoc mesenteroides: 0.12 mM for 2',5'-ADP (pH 7.8, 25°C, substrate: NADP+) [Grove 1976]; 0.52 mM for ADP-ribose (pH 7.8, 25°C, substrate: NAD+) [Grove 1976]; 1.3 mM for 2'-AMP (pH 7.8, 25°C, substrate: NAD+) [Grove 1976]; 1.5 mM for ATP (pH 7.8, 25°C, substrate: NADP+) [Grove 1976]; 2 mM for 5'-AMP (pH 7.8, 25°C, substrate: NAD+) [Grove 1976]; 3.1 mM for ADP (pH 7.8, 25°C, substrate: NAD+) [Grove 1976]; 36 mM for adenosine (pH 7.8, 25°C, substrate: NAD+) [Grove 1976]; 95 mM for N'-methylnicotinamide (pH 7.8, 25°C, substrate: NAD+) [Grove 1976]; 105 mM for nicotinamide (pH 7.8, 25°C, substrate: NAD+) [Grove 1976]; 0.0037 mM for NADP+ (25°C, pH 6.7) [Levy 1983]; 0.0039 mM for NADP+ (25°C, pH 6.2) [Levy 1983]; 0.005 mM for NADP+ (25°C, pH 7.2) [Levy 1983]; 0.006 mM for NADPH (25°C, pH 6.2) [Levy 1983]; 0.038 mM for NADPH (25°C, pH 7.2) [Levy 1983]; 0.76 mM for NAD+ (25°C, pH 7.8) [Levy 1983]; 0.95 mM for NAD+ (25°C, pH 6.8) [Levy 1983]; 1.3 mM for NAD+ (25°C, pH 6.3) [Levy 1983]; 0.00337 mM for NADP+ (wild type enzyme, in 33 mM Tris-HCl, pH 7.6, at 25°C) [Levy 1996]; 1.79 mM for NADP+ (mutant enzyme R46Q, in 33 mM Tris-HCl, pH 7.6, at 25°C) [Levy 1996]; 1.8 mM for NADP+ (25°C, pH 7.6, mutant enzyme R46Q) [Levy 1996]; 8.23 mM for NADP+ (25°C, pH 7.6, mutant enzyme R46A) [Levy 1996]; 8.23 mM for NADP+ (mutant enzyme R46A, in 33 mM Tris-HCl, pH 7.6, at 25°C) [Levy 1996]; 0.15 mM for cis-9-octadecenoyl-CoA (24°C, pH 7.8, inhibition of NAD+-dependent reaction) [Coe 1973]; 0.4 mM for malonyl-CoA (24°C, pH 7.8, inhibition of NAD+-dependent reaction) [Coe 1973]; 0.5 mM for ATP (24°C, pH 7.8, inhibition of NAD+-dependent reaction) [Coe 1973]; 0.7 mM for CoA (24°C, pH 7.8, inhibition of NAD+-dependent reaction) [Coe 1973]; 1 mM for acetyl-CoA (24°C, pH 7.8, inhibition of NAD+-dependent reaction) [Coe 1973]; for vanadate (inhibition constants with respect to D-glucose 6-phosphate, NAD+ or NADP+) [Crans 1990]; 0.0067 mM for NADP+ (25°C, pH 7.8, mutant enzyme K343R) [Vought 2000]; 0.0073 mM for NADP+ (25°C, pH 7.8, mutant enzyme Y179F) [Vought 2000]; 0.0078 mM for NADP+ (25°C, pH 7.8, mutant enzyme K182Q) [Vought 2000]; 0.0079 mM for NADP+ (25°C, pH 7.8, mutant enzyme D374Q) [Vought 2000]; 0.008 mM for NADP+ (25°C, pH 7.8, mutant enzyme K182R) [Vought 2000]; 0.016 mM for NADP+ (25°C, pH 7.8, mutant enzyme T14S) [Vought 2000]; 0.017 mM for NADP+ (25°C, pH 7.8, mutant enzyme Y415F) [Vought 2000]; 0.019 mM for NADP+ (25°C, pH 7.8, mutant enzyme P149G) [Vought 2000]
Ki in Leuconostoc mesenteroides: 0.034 mM for NADP+ (25°C, pH 7.8, mutant enzyme P149V) [Vought 2000]; 0.087 mM for NADP+ (25°C, pH 7.8, mutant enzyme Q47E) [Vought 2000]; 0.169 mM for NADP+ (25°C, pH 7.8, mutant enzyme T14A) [Vought 2000]; 0.039 mM for pyridoxal 5'-phosphate (25°C, pH 7.7, competitive inhibition when glucose 6-phosphate is varied at a constant, nearly saturating concentration of NAD+) [Olive 1971]; 1.8 mM for NADP+ 2',3'-dialdehyde (25°C, pH 7.8) [White 1987]; 0.034 mM for pyridoxal 5'-diphospho-5'-adenosine (25°C, pH 7.8, NAD+-linked reaction) [LaDine 1991]; 0.04 mM for pyridoxal 5'-diphospho-5'-adenosine (25°C, pH 7.8, NADP+-linked reaction) [LaDine 1991]; 0.0034 mM for NADP+ (25°C, pH 7.6, wild-type enzyme) [Lee 1992]; 0.0062 mM for NADP+ (25°C, pH 7.6, wild-type enzyme, mutant enzyme K121R) [Lee 1992]; 0.0078 mM for NADP+ (25°C, pH 7.6, wild-type enzyme, mutant enzyme K21Q) [Lee 1992]
KM in Leuconostoc mesenteroides: 0.0042 mM for NADP+ (25°C, pH 6.2) [Levy 1983]; 0.0043 mM for NADP+ (25°C, pH 6.7) [Levy 1983]; 0.0057 mM for NADP+ (25°C, pH 7.2) [Levy 1983]; 0.05 mM for D-glucose 6-phosphate (25°C, pH 6.2, NADP+-linked reaction) [Levy 1983]; 0.053 mM for D-glucose 6-phosphate (25°C, pH 7.8, NAD+-linked reaction) [Levy 1983]; 0.063 mM for D-glucose 6-phosphate (25°C, pH 6.7, NADP+-linked reaction) [Levy 1983]; 0.066 mM for D-glucose 6-phosphate (25°C, pH 6.8, NAD+-linked reaction) [Levy 1983]; 0.068 mM for D-glucose 6-phosphate (25°C, pH 6.3, NAD+-linked reaction) [Levy 1983]; 0.081 mM for D-glucose 6-phosphate (25°C, pH 7.2, NADP+-linked reaction) [Levy 1983]; 0.106 mM for NAD+ (25°C, pH 7.8) [Levy 1983]; 0.359 mM for NAD+ (25°C, pH 6.8) [Levy 1983]; 0.432 mM for NAD+ (25°C, pH 6.3) [Levy 1983]; 0.00799 mM for NADP+ (wild type enzyme, in 33 mM Tris-HCl, pH 7.6, at 25°C) [Levy 1996]; 0.0692 mM for D-glucose 6-phosphate (wild type enzyme, with NAD+ as cosubstrate, in 33 mM Tris-HCl, pH 7.6, at 25°C) [Levy 1996]; 0.089 mM for D-glucose 6-phosphate (25°C, pH 7.6, mutant enzyme R46Q) [Levy 1996]; 0.0891 mM for D-glucose 6-phosphate (mutant enzyme R46Q, with NAD+ as cosubstrate, in 33 mM Tris-HCl, pH 7.6, at 25°C) [Levy 1996]; 0.114 mM for D-glucose 6-phosphate (wild type enzyme, with NADP+ as cosubstrate, in 33 mM Tris-HCl, pH 7.6, at 25°C) [Levy 1996]; 0.162 mM for NAD+ (wild type enzyme, in 33 mM Tris-HCl, pH 7.6, at 25°C) [Levy 1996]; 0.175 mM for D-glucose 6-phosphate (25°C, pH 7.6, mutant enzyme R46A) [Levy 1996]; 0.175 mM for D-glucose 6-phosphate (mutant enzyme R46A, with NAD+ as cosubstrate, in 33 mM Tris-HCl, pH 7.6, at 25°C) [Levy 1996]; 0.233 mM for NADP+ (25°C, pH 7.6, mutant enzyme R46Q) [Levy 1996]; 0.233 mM for NAD+ (mutant enzyme R46Q, in 33 mM Tris-HCl, pH 7.6, at 25°C) [Levy 1996]; 0.334 mM for D-glucose 6-phosphate (25°C, pH 7.6, mutant enzyme R46Q) [Levy 1996]; 0.334 mM for D-glucose 6-phosphate (mutant enzyme R46Q, with NADP+ as cosubstrate, in 33 mM Tris-HCl, pH 7.6, at 25°C) [Levy 1996]; 0.467 mM for D-glucose 6-phosphate (25°C, pH 7.6, mutant) [Levy 1996]; 0.467 mM for D-glucose 6-phosphate (mutant enzyme R46A, with NADP+ as cosubstrate, in 33 mM Tris-HCl, pH 7.6, at 25°C) [Levy 1996]; 0.854 mM for NADP+ (25°C, pH 7.6, mutant enzyme R46Q) [Levy 1996]; 0.854 mM for NADP+ (mutant enzyme R46Q, in 33 mM Tris-HCl, pH 7.6, at 25°C) [Levy 1996]; 1.05 mM for NADP+ (25°C, pH 7.6, mutant enzyme R46A) [Levy 1996]; 1.05 mM for NAD+ (mutant enzyme R46A, in 33 mM Tris-HCl, pH 7.6, at 25°C) [Levy 1996]
KM in Leuconostoc mesenteroides: 5.57 mM for NADP+ (mutant enzyme R46A, in 33 mM Tris-HCl, pH 7.6, at 25°C) [Levy 1996]; 0.0047 mM for NADP+ (25°C, pH 7.8) [Haghighi 1982b]; 0.078 mM for D-glucose 6-phosphate (25°C, pH 7.8, NAD+-dependent reaction) [Haghighi 1982b]; 0.09 mM for D-glucose 6-phosphate (25°C, pH 7.8, NADP+-dependent reaction) [Haghighi 1982b]; 0.102 mM for NAD+ (25°C, pH 7.8) [Haghighi 1982b]; 0.022 mM for NADP+ (25°C, pH 7.1) [Crans 1990]; 0.073 mM for D-glucose 6-phosphate (25°C, pH 7.1, cosubstrate: NADP+) [Crans 1990]; 0.21 mM for D-glucose 6-phosphate (25°C, pH 7.1, cosubstrate: NAD+) [Crans 1990]; 0.35 mM for NAD+ (25°C, pH 7.1) [Crans 1990]; 0.0065 mM for NADP+ (25°C, pH 7.8, mutant enzyme K182Q) [Vought 2000]; 0.0075 mM for NADP+ (25°C, pH 7.8, mutant enzyme Q47A) [Vought 2000]; 0.008 mM for NADP+ (25°C, pH 7.8, mutant enzyme K343R) [Vought 2000]; 0.013 mM for NADP+ (25°C, pH 7.8, mutant enzyme D374Q) [Vought 2000]; 0.014 mM for NADP+ (25°C, pH 7.8, mutant enzyme T14S) [Vought 2000]; 0.014 mM for NADP+ (25°C, pH 7.8, mutant enzyme Y179F) [Vought 2000]; 0.015 mM for NADP+ (25°C, pH 7.8, mutant enzyme K182R) [Vought 2000]; 0.018 mM for NADP+ (25°C, pH 7.8, mutant enzyme P149V) [Vought 2000]; 0.024 mM for NADP+ (25°C, pH 7.8, mutant enzyme P149G) [Vought 2000]; 0.046 mM for NADP+ (25°C, pH 7.8, mutant enzyme K343Q) [Vought 2000]; 0.063 mM for D-glucose 6-phosphate (25°C, pH 7.8, cosubstrate: NAD+, mutant enzyme Y415F) [Vought 2000]; 0.063 mM for NADP+ (25°C, pH 7.8, mutant enzyme Y415F) [Vought 2000]; 0.074 mM for D-glucose 6-phosphate (25°C, pH 7.8, cosubstrate: NADP+, mutant enzyme Y415F) [Vought 2000]; 0.075 mM for D-glucose 6-phosphate (25°C, pH 7.8, cosubstrate: NAD+, mutant enzyme T14S) [Vought 2000]; 0.075 mM for D-glucose 6-phosphate (25°C, pH 7.8, cosubstrate: NADP+, mutant enzyme Q47A) [Vought 2000]; 0.082 mM for NAD+ (25°C, pH 7.8, mutant enzyme K182Q) [Vought 2000]; 0.084 mM for NADP+ (25°C, pH 7.8, mutant enzyme Q47E) [Vought 2000]; 0.086 mM for NADP+ (25°C, pH 7.8, mutant enzyme T14A) [Vought 2000]; 0.096 mM for D-glucose 6-phosphate (25°C, pH 7.8, cosubstrate: NAD+, mutant enzyme Q47A) [Vought 2000]; 0.116 mM for NAD+ (25°C, pH 7.8, mutant enzyme Y415F) [Vought 2000]; 0.118 mM for D-glucose 6-phosphate (25°C, pH 7.8, cosubstrate: NADP+, mutant enzyme T14S) [Vought 2000]; 0.132 mM for D-glucose 6-phosphate (25°C, pH 7.8, cosubstrate: NAD+, mutant enzyme R46E) [Vought 2000]; 0.135 mM for D-glucose 6-phosphate (25°C, pH 7.8, cosubstrate: NAD+, mutant enzyme D374Q) [Vought 2000]
KM in Leuconostoc mesenteroides: 0.165 mM for D-glucose 6-phosphate (25°C, pH 7.8, cosubstrate: NAD+, mutant enzyme Y179F) [Vought 2000]; 0.169 mM for D-glucose 6-phosphate (25°C, pH 7.8, cosubstrate: NAD+, mutant enzyme T14A) [Vought 2000]; 0.184 mM for NAD+ (25°C, pH 7.8, mutant enzyme Y179F) [Vought 2000]; 0.193 mM for D-glucose 6-phosphate (25°C, pH 7.8, cosubstrate: NADP+, mutant enzyme D374Q) [Vought 2000]; 0.199 mM for NAD+ (25°C, pH 7.8, mutant enzyme T14S) [Vought 2000]; 0.233 mM for D-glucose 6-phosphate (25°C, pH 7.8, cosubstrate: NAD+, mutant enzyme Q47E) [Vought 2000]; 0.234 mM for NAD+ (25°C, pH 7.8, mutant enzyme Q47A) [Vought 2000]; 0.239 mM for D-glucose 6-phosphate (25°C, pH 7.8, cosubstrate: NADP+, mutant enzyme Q47E) [Vought 2000]; 0.31 mM for NAD+ (25°C, pH 7.8, mutant enzyme Q47E) [Vought 2000]; 0.338 mM for NAD+ (25°C, pH 7.8, mutant enzyme K343R) [Vought 2000]; 0.378 mM for D-glucose 6-phosphate (25°C, pH 7.8, cosubstrate: NADP+, mutant enzyme T14A) [Vought 2000]; 0.379 mM for NAD+ (25°C, pH 7.8, mutant enzyme K182R) [Vought 2000]; 0.441 mM for D-glucose 6-phosphate (25°C, pH 7.8, cosubstrate: NADP+, mutant enzyme Y179F) [Vought 2000]; 0.503 mM for NAD+ (25°C, pH 7.8, mutant enzyme K343Q) [Vought 2000]; 0.571 mM for NAD+ (25°C, pH 7.8, mutant enzyme D374Q) [Vought 2000]; 0.825 mM for D-glucose 6-phosphate (25°C, pH 7.8, cosubstrate: NAD+, mutant enzyme P149G) [Vought 2000]; 0.986 mM for NAD+ (25°C, pH 7.8, mutant enzyme R46E) [Vought 2000]; 1.04 mM for D-glucose 6-phosphate (25°C, pH 7.8, cosubstrate: NADP+, mutant enzyme R46E) [Vought 2000]; 1.08 mM for D-glucose 6-phosphate (25°C, pH 7.8, cosubstrate: NADP+, mutant enzyme P149V) [Vought 2000]; 1.3 mM for D-glucose 6-phosphate (25°C, pH 7.8, cosubstrate: NAD+, mutant enzyme K343R) [Vought 2000]; 1.73 mM for D-glucose 6-phosphate (25°C, pH 7.8, cosubstrate: NAD+, mutant enzyme P149V) [Vought 2000]; 1.76 mM for NAD+ (25°C, pH 7.8, mutant enzyme P149G) [Vought 2000]; 2.23 mM for NAD+ (25°C, pH 7.8, mutant enzyme P149V) [Vought 2000]; 2.3 mM for NAD+ (25°C, pH 7.8, mutant enzyme T14A) [Vought 2000]; 2.6 mM for D-glucose 6-phosphate (25°C, pH 7.8, cosubstrate: NADP+, mutant enzyme P149G) [Vought 2000]; 3.08 mM for D-glucose 6-phosphate (25°C, pH 7.8, cosubstrate: NADP+, mutant enzyme K343R) [Vought 2000]; 3.7 mM for D-glucose 6-phosphate (25°C, pH 7.8, cosubstrate: NAD+, mutant enzyme K182R) [Vought 2000]; 6.8 mM for D-glucose 6-phosphate (25°C, pH 7.8, cosubstrate: NAD+, mutant enzyme K182Q) [Vought 2000]
KM in Leuconostoc mesenteroides: 13.1 mM for D-glucose 6-phosphate (25°C, pH 7.8, cosubstrate: NADP+, mutant enzyme K182Q) [Vought 2000]; 16.1 mM for D-glucose 6-phosphate (25°C, pH 7.8, cosubstrate: NADP+, mutant enzyme K182R) [Vought 2000]; 21 mM for NADP+ (25°C, pH 7.8, mutant enzyme R46E) [Vought 2000]; 25.3 mM for D-glucose 6-phosphate (25°C, pH 7.8, cosubstrate: NAD+, mutant enzyme K343Q) [Vought 2000]; 106 mM for D-glucose 6-phosphate (25°C, pH 7.8, cosubstrate: NADP+, mutant enzyme K343Q) [Vought 2000]; the Km-value of NAD+ is insensitive to ionic strength over the range tested but that the Km for glucose 6-phosphate is affected. This effect is greatest at pH 9.0 [Olive 1971]; 0.006 mM for NADP+ (25°C, pH 7.2, cosubstrate: D-glucose 6-phosphate) [Olive 1971]; 0.011 mM for thionicotinamide-NAD+ (25°C, pH 7.2, cosubstrate: D-glucose 6-phosphate) [Olive 1971]; 0.053 mM for D-glucose 6-phosphate (25°C, pH 7.8, cosubstrate: NAD+) [Olive 1971]; 0.081 mM for D-glucose 6-phosphate (25°C, pH 7.2, cosubstrate: NADP+) [Olive 1971]; 0.106 mM for NAD+ (25°C, pH 7.8, cosubstrate: D-glucose 6-phosphate) [Olive 1971]; 10 mM for D-galactose 6-phosphate (25°C, pH 7.8, cosubstrate: NAD+) [Olive 1971]; 12 mM for 2-deoxy-D-glucose 6-phosphate (25°C, pH 7.8, cosubstrate: NAD+) [Olive 1971]; 50 mM for D-glucose 6-sulfate (25°C, pH 7.8, cosubstrate: NAD+) [Olive 1971]; 0.001 mM for thionicotinamide-NADP+ (pH 7.8, 25°C) [Levy 1997]; 0.006 mM for NADP+ (pH 7.8, 25°C) [Levy 1997]; 0.007 mM for D-glucose 6-phosphate (pH 7.8, 25°C, cosubstrate: thionicotinamide-NAD+) [Levy 1997]; 0.009 mM for D-glucose 6-phosphate (pH 7.8, 25°C, cosubstrate: thionicotinamide-NADP+) [Levy 1997]; 0.011 mM for thionicotinamide-NAD+ (pH 7.8, 25°C) [Levy 1997]; 0.053 mM for D-glucose 6-phosphate (pH 7.8, 25°C, cosubstrate: NAD+) [Levy 1997]; 0.081 mM for D-glucose 6-phosphate (pH 7.8, 25°C, cosubstrate: NADP+) [Levy 1997]; 0.106 mM for NAD+ (pH 7.8, 25°C) [Levy 1997]; 200 mM for NADP+ 2',3'-dialdehyde (25°C, pH 7.8) [White 1987]; 0.007 mM for NADP+ (25°C, pH 7.6, mutant enzyme K21Q) [Lee 1992]; 0.008 mM for NADP+ (25°C, pH 7.6, wild-type enzyme) [Lee 1992]; 0.008 mM for NADP+ (25°C, pH 7.6, mutant enzyme K21R) [Lee 1992]; 0.069 mM for D-glucose 6-phosphate (25°C, pH 7.6, cosubstrate: NAD+, wild-type enzyme) [Lee 1992]; 0.097 mM for D-glucose 6-phosphate (25°C, pH 7.6, cosubstrate: NAD+, mutant enzyme K21R) [Lee 1992]; 0.114 mM for D-glucose 6-phosphate (25°C, pH 7.6, cosubstrate: NADP+, wild-type enzyme) [Lee 1992]

References:
[Naylor 2001] Naylor, C.E., Gover, S.; Basak, A.K.; Cosgrove, M.S.; Levy, H.R.; Adams, M.J. NADP+ and NAD+ binding to the dual coenzyme specific enzyme Leuconostoc mesenteroides glucose 6-phosphate dehydrogenase: different interdomain hinge angles are seen in different binary and ternary complexes (2001), Acta Crystallogr. Sect. D, 57, 635-648.
[Grove 1976] Grove, T.H.; Ishaque, A.; Levy, H.R. Glucose-6-phosphate dehydrogenase from Leuconostoc mesenteroides. Interaction of the enzyme with coenzymes and coenzyme analogs (1976), Arch. Biochem. Biophys., 17, 307-316.
[Levy 1979] Levy, H.R.; Daouk, G.H.; Katopes, M.A. Regulation of coenzyme utilization by the dual nucleotide-specific glucose 6-phosphate dehydrogenase from Leuconostoc mesenteroids (1979), Arch. Biochem. Biophys., 198, 406-413.
[Levy 1983] Levy, H.R.; Christoff, M.; Ingulli, J.; Ho, E.M. Glucose-6-phosphate dehydrogenase from Leuconostoc mesenteroides: revised kinetic mechanism and kinetics of ATP inhibition (1983), Arch. Biochem. Biophys., 222, 473-488.
[Kurlandsky 1988] Kurlandsky, S.B.; Hilburger, A.C.; Levy, H.R. Glucose-6-phosphate dehydrogenase from Leuconostoc mesenteroides: ligand-induced conformational changes (1988), Arch. Biochem. Biophys., 264, 93-102.
[Szweda 1993a] Szweda, L.I.; Stadtman, E.R. Oxidative modification of glucose-6-phosphate dehydrogenase from Leuconostoc mesenteroides by an iron(II)-citrate complex (1993), Arch. Biochem. Biophys., 301, 391-395.
[Levy 1996] Levy, H.R.; Vought, V.E.; Yin, X.; Adams, M.J. Identification of an arginine residue in the dual coenzyme-specific glucose-6-phosphate dehydrogenase from Leuconostoc mesenteroides that plays a key role in binding NADP+ but not NAD+ (1996), Arch. Biochem. Biophys., 326, 145-151.
[Coe 1973] Coe, E.L.; Hsu, L.H. Acyl coenzyme A inhibition of Leuconostoc mesenteroides glucose-6-phosphate dehydrogenase: a comparison of the TPN and DPN linked reactions (1973), Biochem. Biophys. Res. Commun., 53, 66-69.
[Haghighi 1982a] Haghighi, B.; Levy, H.R. Glucose-6-phosphate dehydrogenase from Leuconostoc mesenteroides. Conformational transitions induced by nicotinamide adenine dinucleotide, nicotinamide adenine dinucleotide phosphate, and glucose 6-phosphate monitored by fluorescent probes (1982), Biochemistry, 21, 6421-6428.
[Haghighi 1982b] Haghighi, B.; Levy, H.R. Glucose-6-phosphate dehydrogenase from Leuconostoc mesenteroides. Kinetics of reassociation and reactivation from inactive subunits (1982), Biochemistry, 21, 6429-6434.
[Crans 1990] Crans, D.C., Schelble, S.M. Vanadate dimer and tetramer both inhibit glucose-6-phosphate dehydrogenase from Leuconostoc mesenteroides (1990), Biochemistry, 29, 6698-6706.
[Cosgrove 1998] Cosgrove, M.S.; Naylor, C.; Paludan, S.; Adams, M.J.; Levy, H.R. On the mechanism of the reaction catalyzed by glucose 6-phosphate dehydrogenase (1998), Biochemistry, 37, 2759-2767.
[Cosgrove 2000] Cosgrove, M.S.; Gover, S.; Naylor, C.E.; Vandeputte-Rutten, L.; Adams, M.J.; Levy, H.R. An examination of the role of asp-177 in the His-Asp catalytic dyad of Leuconostoc mesenteroides glucose 6-phosphate dehydrogenase: X-ray structure and pH dependence of kinetic parameters of the D177N mutant enzyme (2000), Biochemistry, 39, 15002-15011.
[Vought 2000] Vought, V.; Ciccone, T.; Davino, M.H.; Fairbairn, L.; Lin, Y.; Cosgrove, M.S.; Adams, M.J.; Levy, H.R. Delineation of the roles of amino acids involved in the catalytic functions of Leuconostoc mesenteroides glucose 6-phosphate dehydrogenase (2000), Biochemistry, 39, 15012-15021.
[Plomer 1992] Plomer, J.J.; Gafni, A. Denaturation of glucose-6-phosphate dehydrogenase from Leuconostoc mesenteroides by guanidine hydrochloride; identification of inactive, partially unfolded, dimeric intermediates (1992), Biochim. Biophys. Acta, 1122, 234-242.
[Plomer 1993] Plomer, J.J.; Gafni, A. Renaturation of glucose-6-phosphate dehydrogenase from Leuconostoc mesenteroides after denaturation in 4 M guanidine hydrochloride: kinetics of aggregation and reactivation (1993), Biochim. Biophys. Acta, 1163, 89-96.
[Murphy 1987] Murphy, N.B.; McConnell, D.J.; Schwarz, T.F. Expression of the gene for NAD-dependent glucose-6-phosphate dehydrogenase from Leuconostoc mesenteroides cloned in Escherichia coli K-12 (1987), J. Bacteriol., 169, 334-339.
[Olive 1971] Olive, C.; Geroch, M.E.; Levy, H.R. Glucose 6-phosphate dehydrogenase from Leuconostoc mesenteroides. Kinetic studies (1971), J. Biol. Chem., 246, 2047-2057.
[Levy 1997] Levy, H.R.; Daouk, G.H. Simultaneous analysis of NAD- and NADP-linked activities of dual nucleotide-specific dehydrogenases. Application to Leuconostoc mesenteroides glucose-6-phosphate dehydrogenase (1997), J. Biol. Chem., 254, 4843-4837.
[Adams 1983] Adams, M.J.; Levy, H.R.; Moffat, K. Crystallization and preliminary x-ray data for glucose-6-phosphate dehydrogenase from Leuconostoc mesenteroides (1983), J. Biol. Chem., 258, 5867-5868.
[White 1987] White, B.J.; Levy, H.R. Modification of glucose-6-phosphate dehydrogenase from Leuconostoc mesenteroides with the 2',3'-dialdehyde derivative of NADP+ (oNADP+) (1987), J. Biol. Chem., 262, 1223-1229.
[Lee 1991] Lee, W.T.; Flynn, T.G.; Lyons, C.; Levy, H.R. Cloning of the gene and amino acid sequence for glucose 6-phosphate dehydrogenase from Leuconostoc mesenteroides (1991), J. Biol. Chem., 266, 13028-13034.
[LaDine 1991] LaDine, J.R.; Carlow, D.; Lee, W.T.; Cross, R.L.; Flynn, T.G.; Levy, H.R. Interaction of Leuconostoc mesenteroides glucose-6-phosphate dehydrogenase with pyridoxal 5'-diphospho-5'-adenosine. Affinity labeling of Lys-21 and Lys-343 (1991), J. Biol. Chem., 266, 5558-5562.
[Szweda 1992] Szweda, L.I.; Stadtman, E.R. Iron-catalyzed oxidative modification of glucose-6-phosphate dehydrogenase from Leuconostoc mesenteroides. Structural and functional changes (1992), J. Biol. Chem., 267, 3096-3100.
[Szweda 1993b] Szweda, L.I.; Uchida, K.; Tsai, L.; Stadtman, E.R. Inactivation of glucose-6-phosphate dehydrogenase by 4-hydroxy-2-nonenal. Selective modification of an active-site lysine (1993), J. Biol. Chem., 268, 3342-3347.
[Simons 2013] Simons, J.R.; Mosisch, M.; Torda, A.E.; Hilterhaus, L. Site directed immobilization of glucose-6-phosphate dehydrogenase via thiol-disulfide interchange: influence on catalytic activity of cysteines introduced at different positions (2013), J. Biotechnol., 167, 1-7.
[Ravera 2010] Ravera, S.; Calzia, D.; Morelli, A.; Panfoli, I. Oligomerization studies of Leuconostoc mesenteroides G6PD activity after SDS-PAGE and blotting (2010), Mol. Biol., 44, 472-476.
[Lee 1992] Lee, W.T.; Levy, H.R. Lysine-21 of Leuconostoc mesenteroides glucose 6-phosphate dehydrogenase participates in substrate binding through charge-charge interaction (1992), Protein Sci., 1, 329-334.
[Adams 1993] Adams, M.J.; Basak, A.K.; Gover, S.; Rowland, P.; Levy, H.R. Site-directed mutagenesis to facilitate X-ray structural studies of Leuconostoc mesenteroides glucose 6-phosphate dehydrogenase (1993), Protein Sci., 2, 859-662.
[Cumana 2013] Cumana, S.; Simons, J.; Liese, A.; Hilterhaus, L.; Smirnova, I. Immobilization of glucose 6-phosphate dehydrogenase in silica-based hydrogels: A comparative study (2013), J. Mol. Catal. B, 85-86, 220-228.